ubiquinol-cytochrome c oxidoreductase

Organism: Arabidopsis thaliana

Subunits:
ubiquinol-cytochrome c reductase cytochrome b subunit (MT-CYB, UniProt P42792). Ubiquinol-cytochrome c reductase cytochrome b subunit is a component of complex III of oxidative phosphorylation.
ubiquinol-cytochrome c reductase cytochrome c1 subunit (CYC11, UniProt Q9LK29). Ubiquinol-cytochrome c reductase cytochrome c1 subunit is a component of complex III of oxidative phosphorylation. It transfers the electrons it accepted from Rieske protein to cytochrome c. In Arabidopsis thaliana, it is encoded by 2 genes (CYC11, CYC12).
ubiquinol-cytochrome c reductase subunit 7-1 (QCR7-1, UniProt Q9SUU5). Ubiquinol-cytochrome c reductase subunit 7 is a component of complex III of oxidative phosphorylation and is involved in redox-linked proton pumping. In Arabidopsis thaliana, it is encoded by 2 genes (QCR7-1, QCR7-2).
ubiquinol-cytochrome c reductase iron-sulfur subunit (At5g13430, UniProt Q94JS0), EC 1.10.2.2. Ubiquinol-cytochrome c reductase iron-sulfur subunit (Rieske) is a component of complex III of oxidative phosphorylation.

Reactions catalysed:
an ubiquinol  => ubiquinone + 2 Hydrogen Ion + 2 Electron
2 Electron + oxidized c-type cytochrome => reduced c-type cytochrome